SynGO synapse annotation of Dtnbp1
Organism: Mus musculus
Type: Gene Ontology causal activity model
Rationale: By tissue fractionation of mouse whole brain [Fig2] or human post mortem hippocampus [Fig3], DTNBP1 (Dysbindin-1) is found concentrated in the synaptosome and synaptic vesicle fractions, with little protein in the PSD fraction. Immuno-EM (qualitative) confirmed presynaptic vesicle localisation in the mouse and macaque dentate gyrus inner molecular layer [Fig5] and CA1 [Fig8A & B], and the dentate gyrus hilus of the mouse [Fig6C]. Postsynaptic density localisation was also detected in the dentate gyrus hilus [Fig6B & D] mossy fiber synapse [Fig7] and in the CA1 area of mouse [Fig8D & E].. Experimental description: Mouse, macaque and human material is used, as specified in figure legends: Fig2: mouse, Fig3 human, Fig5A macaque Fig5B & C mouse, Fig6 mouse, Fig 7 mouse, Fig8A macaque, Fig8B-E mouse. All endogenous protein. 19/6/2017 Pim - A wealth of species is used in this paper. I have selected *mouse* as annotated species because biochem data and EM data are both available for this species.
Gene products: Dtnbp1

Annotated activities:
1. activity of Dtnbp1 [PMID 16980328]
   occurs in: synaptic vesicle membrane (part of hippocampal formation) [PMID 16980328]
2. activity of Dtnbp1 [PMID 16980328]
   occurs in: synaptic vesicle membrane (part of hippocampal mossy fiber to CA3 synapse) [PMID 16980328]
3. activity of Dtnbp1 [PMID 16980328]
   occurs in: synaptic vesicle membrane (part of Schaffer collateral - CA1 synapse) [PMID 16980328]